PTX3
Organism: Homo sapiens
Identifier: P26022
Protein name: Pentraxin-related protein PTX3

Regulation collected from pathway and interaction resources:
- Signalling regulators without a cited paper, each inhibits PTX3: IFNG [Wang]
- Signalling regulators without a cited paper, each activates PTX3: TNF [Wang]
- NFKB1 complex induces transcription of PTX3 [DoRothEA-A, ExTRI, HTRI; PMID 18042638, 18226221]
- NFKB1+NFKB2 complex induces transcription of PTX3 [DoRothEA-A, ExTRI, HTRI; PMID 18042638, 18226221]
- NFKB1+REL complex induces transcription of PTX3 [DoRothEA-A, ExTRI, HTRI; PMID 18042638, 18226221]
- NFKB1+RELA complex induces transcription of PTX3 [DoRothEA-A, ExTRI, HTRI; PMID 18042638, 18226221]
- NFKB1+RELB complex induces transcription of PTX3 [DoRothEA-A, ExTRI, HTRI; PMID 18042638, 18226221]
- NFKB2 complex induces transcription of PTX3 [DoRothEA-A, ExTRI, HTRI; PMID 18042638, 18226221]
- NFKB2+REL complex induces transcription of PTX3 [DoRothEA-A, ExTRI, HTRI; PMID 18042638, 18226221]
- NFKB2+RELA complex induces transcription of PTX3 [DoRothEA-A, ExTRI, HTRI; PMID 18042638, 18226221]
- NFKB2+RELB complex induces transcription of PTX3 [DoRothEA-A, ExTRI, HTRI; PMID 18042638, 18226221]
- REL complex induces transcription of PTX3 [DoRothEA-A, ExTRI, HTRI; PMID 18042638, 18226221]
- RELA complex induces transcription of PTX3 [DoRothEA-A, ExTRI, HTRI; PMID 18042638, 18226221]
- RELA+RELB complex induces transcription of PTX3 [DoRothEA-A, ExTRI, HTRI; PMID 18042638, 18226221]
- RELB complex induces transcription of PTX3 [DoRothEA-A, ExTRI, HTRI; PMID 18042638, 18226221]
- REL+RELA complex induces transcription of PTX3 [DoRothEA-A, ExTRI, HTRI; PMID 18042638, 18226221]
- REL+RELB complex induces transcription of PTX3 [DoRothEA-A, ExTRI, HTRI; PMID 18042638, 18226221]
- AR (Androgen receptor) regulates transcription of PTX3 [HTRIdb; PMID 20610535]
- CTNNB1 (Catenin beta-1) induces transcription of PTX3 [TFactS; PMID 14557550]
- E2F4 (Transcription factor E2F4) regulates transcription of PTX3 [HTRIdb; PMID 17531812]
- RELA (Transcription factor p65) induces transcription of PTX3 [DoRothEA-A, HTRI, HTRIdb, RegNetwork, TRED, DoRothEA confidence A; PMID 18226221]
- Transcription factors without a cited paper, each induces transcription of PTX3: JUN [RegNetwork, TFactS, TRED, TRRD, DoRothEA confidence A]
- hsa-miR-224-5p targets the mRNA of PTX3 [miRTarBase; PMID 24470395]
- Binding partners, no direction known: C1QA [HPRD, InnateDB; PMID 12645945, 9407058]; C1QB [HPRD, InnateDB; PMID 12645945]; C1QC [HINT, HPRD, InnateDB; PMID 12645945, 19050261, 19632990, 21490156, 30923526]; FCN1 [HINT, InnateDB, Lit-BM-17; PMID 19632990, 21490156]; FCN2 [HINT, InnateDB, IntAct, Lit-BM-17; PMID 19632990, 21490156]; FCN3 [HINT, InnateDB; PMID 19632990, 21490156]; FGF2 [HINT, HPRD, InnateDB, IntAct, Lit-BM-17; PMID 16020751, 19627396, 20363749, 22267482, 16769728]; PTX3 [HINT, IntAct; PMID 20363749, 21619930, 35939690]

Intercellular roles and location: ecm, extracellular, intracellular, secreted, secreted receptor